glucose-6-phosphate 3-dehydrogenase
Rhea reaction RHEA:37547

Enzyme classification: EC 1.1.1.361, glucose-6-phosphate 3-dehydrogenase
Equation: D-glucose 6-phosphate + NAD(+) = 3-dehydro-D-glucose 6-phosphate + NADH + H(+)
Left side:
- D-glucose 6-phosphate [D-glucopyranose 6-phosphate(2−)]: CHEBI:61548; formula C6H11O9P, charge -2; SMILES O=P([O-])([O-])OC[C@H]1OC(O)[C@H](O)[C@@H](O)[C@@H]1O
- NAD(+) [NAD(1−)]: CHEBI:57540; formula C21H26N7O14P2, charge -1; SMILES NC(=O)c1ccc[n+]([C@@H]2O[C@H](COP(=O)([O-])OP(=O)([O-])OC[C@H]3O[C@@H](n4cnc5c(N)ncnc54)[C@H](O)[C@@H]3O)[C@@H](O)[C@H]2O)c1
Right side:
- 3-dehydro-D-glucose 6-phosphate [3-dehydro-D-glucose-6-phosphate(2−)]: CHEBI:75052; formula C6H9O9P, charge -2; SMILES O=C1[C@@H](O)C(O)O[C@H](COP(=O)([O-])[O-])[C@H]1O
- NADH [NADH(2−)]: CHEBI:57945; formula C21H27N7O14P2, charge -2; SMILES NC(=O)C1=CN([C@@H]2O[C@H](COP(=O)([O-])OP(=O)([O-])OC[C@H]3O[C@@H](n4cnc5c(N)ncnc54)[C@H](O)[C@@H]3O)[C@@H](O)[C@H]2O)C=CC1
- H(+) [hydron]: CHEBI:15378; formula H, charge 1; SMILES [H+]
Reaction SMILES (left to right): O=P([O-])([O-])OC[C@H]1OC(O)[C@H](O)[C@@H](O)[C@@H]1O.NC(=O)C1=CC=C[N+]([C@@H]2O[C@H](COP(=O)([O-])OP(=O)([O-])OC[C@H]3O[C@@H](N4C=NC5=C4N=CN=C5N)[C@H](O)[C@@H]3O)[C@@H](O)[C@H]2O)=C1>>O=C1[C@@H](O)C(O)O[C@H](COP(=O)([O-])[O-])[C@H]1O.NC(=O)C1=CN([C@@H]2O[C@H](COP(=O)([O-])OP(=O)([O-])OC[C@H]3O[C@@H](N4C=NC5=C4N=CN=C5N)[C@H](O)[C@@H]3O)[C@@H](O)[C@H]2O)C=CC1.[H+]
Status: approved, chemically balanced.
Gene Ontology function: GO:0103074 glucose-6-phosphate 3-dehydrogenase activity
Cross-references: MetaCyc RXN8J2-136; KEGG R10519

Enzymes curated in Swiss-Prot (1 proteins, 1 organisms):
- Bacillus subtilis (strain 168): ntdC, Glucose-6-phosphate 3-dehydrogenase (O07564; experimental; PMID:23586652)

Literature: PMID:23586652
